# two-component sensor, AgtS probable histidine kinase (agtS, PA0600)

Organism: Pseudomonas aeruginosa PAO1
General function: phosphorelay signal transduction system, transport, phosphorylation, signal transduction
Specific function: protein dimerization activity, transporter activity, transferase activity, transferring phosphorus-containing groups, signal transducer activity, phosphorelay sensor kinase activity, protein binding

## Gene Ontology
Component: integral component of membrane; membrane
Function: protein dimerization activity; transporter activity; transferase activity, transferring phosphorus-containing groups; signal transducer activity; phosphorelay sensor kinase activity; protein binding
Process: phosphorelay signal transduction system; transport; phosphorylation; signal transduction